SacF, C-methyltransferase (MITE MITE0000031; uniprot Q5JCL5, genpept AAL33761.1)

Organism: Pseudomonas fluorescens
Cluster: safracin A, safracin B (MIBiG BGC0000421)
Cofactors: SAM

Reaction 1: methylation
  NC(Cc1ccc(O)cc1)C(=O)O => Cc1cc(CC(N)C(=O)O)ccc1O [intermediate]
  reaction SMARTS: [NH2:1][CH:2]([C:11]([OH:13])=[O:12])[CH2:3][c:4]1[cH:10][cH:9][c:7]([OH:8])[cH:6][cH:5]1>>[NH2:1][CH:2]([C:11]([OH:13])=[O:12])[CH2:3][c:4]1[cH:10][c:9](C)[c:7]([OH:8])[cH:6][cH:5]1
  evidence: In vitro assay, Knock-out studies; doi:10.1111/j.1365-2958.2004.04433.x

References: doi:10.1111/j.1365-2958.2004.04433.x